Candidate Homo sapiens genes, from OCR of the figure and alias matching: PRMT5, GSDMD, MALAT1, KEAP1, ELAVL1, NEK7, NLRP3
Candidate Mus musculus genes, from OCR of the figure and alias matching: Prmt5, 106821731, Gsdmd, Malat1, Keap1, Elavl1, Nek7, Nlrp3

Caption: Nrf2/HO-1/NLRP3 signaling pathway is involved in the regulation of pyroptosis. (1) Nrf2 can be separated from Keap1 and translocated to the nucleus to activate its downstream target genes such as HO-1 and HIF-1α. (2) Ab-38b can activate Nrf2 and inhibit NLRP3 expression. (3) lncRNA-MALAT1/miR-200c/Nrf2 signaling pathway, MALAT1/miR-23c/ELAVL1/NLRP3 signaling pathway, MALAT1/miR-30c/NLRP3 signaling pathway and miR-23a-3p/NEK7/NLRP3 signaling pathway, they all can regulate the activation of NLRP3. (4) MiR-92a-3p can inhibit the expression of Nrf2, and PRMT5 can promote the expression of Nrf2. (5) Nrf2 can promote the expression of ROS and ROS can lead to the activation of NLRP3 inflammasome and increase the expression of cleaved-caspase-1 and GSDMD-N.
Paper: NLRP3-mediated pyroptosis in diabetic nephropathy. Jiayi Wan, et al. Front Pharmacol. 2022;13:998574. PMC9593054, F4
Pathway figure: NLRP3-mediated pyroptosis in diabetic nephropathy
